Sco-GEM: superpathway of trimethylamine degradation
Organism: Streptomyces coelicolor A3(2)
1 reaction and 2 genes.
The model file names no subsystems; reactions are grouped by the subsystem or pathway that their identifiers have in BiGG, VMH, KEGG or MetaCyc, so a group may be only a fragment of its pathway.

1. trimethylamine monooxygenase, EC 1.14.13.148
   Nicotinamide adenine dinucleotide phosphate - reduced + O2 + trimethylamine -> H2O + Nicotinamide adenine dinucleotide phosphate + trimethylamineN-oxide  (cytoplasm)
   Genes: G_SCO0122 [SCO0122] or G_SCO7468 [SCO7468]